Pathway figure: MicroRNAs in cancer
Paper: MicroRNAs in cancer. Yong Sun Lee, et al. Annu Rev Pathol. ;4:199-227. PMC2769253, F3
Possible Homo sapiens genes, matched automatically to the figure's text: E2F1, MYC, MYCN, E2F2, E2F3
Possible Mus musculus genes, matched automatically to the figure's text: E2f1, Myc, Mycn, E2f2, E2f3

Caption: . miR-17-92 pathway.
